Pathway figure: Model of canonical eukaryotic translation initiation pathway
Paper: The Mechanism of Eukaryotic Translation Initiation: New Insights and Challenges. Alan G. Hinnebusch, et al. Cold Spring Harb Perspect Biol. 2012 Oct;4(10):a011544. PMC3475172, F1
Automatic matches of the figure's words to Homo sapiens gene names (unchecked): AN, ELF2, EIF2A

Caption: Model of canonical eukaryotic translation initiation pathway. The pathway is shown as a series of discrete steps starting with dissociation of 80S ribosomes into subunits. Binding of factors is depicted both as a single step via the multifactor complex and as two separate steps, with eIFs 1, 1A, and 3 binding first followed by binding of ternary complex and eIF5. The resulting 43S preinitiation complex (PIC) is then loaded onto an activated mRNP near the 5′ cap. Subsequent scanning of the mRNA allows recognition of the start codon, which triggers downstream steps in the pathway including eIF1 release from the PIC, Pi release from eIF2, and conversion to the closed, scanning-arrested state of the complex. eIF2·GDP released after subunit joining is recycled back to eIF2·GTP by the exchange factor eIF2B. eIF5B in its GTP-bound form promotes joining of the 60S subunit to the preinitiation complex, which triggers release of eIF5B·GDP and eIF1A to form the final 80S initiation complex, which can begin the elongation phase of protein synthesis. Throughout, GTP is depicted as a green ball and GDP as a red ball. (Modified from ; reproduced, with permission, from the author.)
